Enzyme: marinolic acid---CoA ligase
EC 6.2.1.60
Class: Ligases > Forming carbon-sulfur bonds > Acid-thiol ligases
Systematic name: marinolic acid:CoA ligase (AMP-forming)
Also called: tmlU (gene name)

## Reaction
* (1) ATP + a marinolic acid + CoA = AMP + diphosphate + a marinoloyl-CoA
* (2) ATP + a pseudomonic acid + CoA = AMP + diphosphate + a pseudomonoyl-CoA

## Reactions in KEGG
* ATP + Marinolic acid <=> AMP + Diphosphate + Marinoloyl-CoA (R12494)
* ATP + Pseudomonic acid <=> AMP + Diphosphate + Pseudomonoyl-CoA (R12495)

## Substrates
* ATP; marinolic acid; CoA; pseudomonic acid

## Products
* AMP; diphosphate; marinoloyl-CoA; pseudomonoyl-CoA

## Comment
* The enzyme, characterized from the bacterium Pseudoalteromonas sp. SANK 73390, catalyses the CoA acylation of pseudomonic and marinolic acids, as part of the biosynthesis of thiomarinols and related compounds.

## Orthologs
* marinolic acid---CoA ligase (tmlU, K23875)

## History
* EC 6.2.1.60 created 2019

## References
* Dunn ZD et al. Enzymatic basis of "hybridity" in thiomarinol biosynthesis. Angew Chem Int Ed Engl 54:5137-41 (2015) PMID:25726835
